# M-phase-specific PLK1-interacting protein
KEGG ortholog K24575
Symbol: MPLKIP

Diseases
- Trichothiodystrophy (H00866)

Functional classification
- KEGG Orthology (KO) > Brite Hierarchies > Protein families: genetic information processing > Chromosome and associated proteins
- Chromosome and associated proteins > Eukaryotic type > Centrosome formation proteins > Kinases and associated factors > Kinase associated protein

Genes in model organisms
- Homo sapiens (human): MPLKIP
- Mus musculus (house mouse): Mplkipl1, Mplkip
- Rattus norvegicus (rat): Mplkip
- Danio rerio (zebrafish): mplkip

References
- Nakabayashi K et al. Identification of C7orf11 (TTDN1) gene mutations and genetic heterogeneity in nonphotosensitive trichothiodystrophy. Am J Hum Genet 76:510-6 (2005) doi:10.1086/428141
- Zhang Y et al. TTDN1 is a Plk1-interacting protein involved in maintenance of cell cycle integrity. Cell Mol Life Sci 64:632-40 (2007) doi:10.1007/s00018-007-6501-8
